Data on one enzyme class from the literature (BRENDA)
Reaction: geranyl diphosphate = (+)-camphene + diphosphate
Substrates and products in Salvia officinalis: geranyl diphosphate -> (+)-camphene + diphosphate (product: 31% (+)-alpha-pinene, 29% (+)-camphene) [Wagschal 1994]; product distribution varies with deuterium substitution at C4 and C10 of substrate. Kinetic isotope effects strongly indicate multiple bicyclic olefin production through the partitioning of common carbocation intermediates [Wagschal 1994]; (3R)-linalyl diphosphate -> (+)-camphene + diphosphate ((3R)-enantiomer is preferred over (3S)-enantiomer; product: products are (+)-camphene and (+)alpha-pinene) [Croteau 1988]; (3S)-linalyl diphosphate -> (-)-camphene + diphosphate ((3R)-enantiomer is preferred over (3S)-enantiomer; product: products are (-)-camphene and (-)alpha-pinene) [Croteau 1988]; geranyl diphosphate -> (+)-camphene + diphosphate (product: products are (+)-camphene and (+)alpha-pinene) [Croteau 1988]; neryl diphosphate -> (+)-camphene + diphosphate (product: products are (+)-camphene and (+)alpha-pinene) [Croteau 1988]; geranyl diphosphate -> (+)-camphene + diphosphate (product: products are (+)-alpha-pinene and (+)-camphene) [Pyun 1994]; enzyme removes the C4-proR-hydrogen of the substrate, the C3 proton trans to the dimethyl bridge of the pinyl nucleus, with a stereoselectivity exceeding 94% in the formation of (+)-alpha-pinene [Pyun 1994]; geranyl diphosphate -> (+)-camphene + diphosphate (product: products are 25% (+)-alpha-pinene, 25% (+)-camphene, 43% (+)-limonene, and 7% myrcene. Reaction in organic solvent gives the same olefin distribution as in aqueous buffer) [Wheeler 1986]; geranyl diphosphate -> (+)-camphene + diphosphate (product: products are (+)-camphene, (+)-alpha-pinene and (+)-limonene) [Gambliel 1984]
Metals and ions in Salvia officinalis: Mg2+ (required) [Wheeler 1986]; Mg2+ (or Mn2+, required. Mg2+ is preferred over Mn2+) [Gambliel 1984]; Mn2+ (or Mn2+, required. Mg2+ is preferred over Mn2+, Mn2+ shows 60-70% of the activity with Mg2+) [Gambliel 1984]
Inhibitors (-) in Salvia officinalis: 4-hydroxymercuribenzoate [Gambliel 1984]; diphosphate [Gambliel 1984]; N-ethylmaleimide [Gambliel 1984]
Localisation in Salvia officinalis: soluble [Gambliel 1984]
Source tissue in Salvia officinalis: leaf (immature leaf) [Gambliel 1984]
Molecular weight in Salvia officinalis: 95000 Da (gel filtration) [Gambliel 1984]
pH optimum in Salvia officinalis: 6 (aqueous assay) [Wheeler 1986]; 6.2 (assay in hexane) [Wheeler 1986]; 6 [Gambliel 1984]
Temperature optimum in Salvia officinalis: 31 °C [Wheeler 1986]
Temperature range in Salvia officinalis: 20 °C (55% of maximum activity) [Wheeler 1986]; 58 °C (20% of maximum activity) [Wheeler 1986]
pI in Salvia officinalis: 4.5 (or below, isoelectric focusing) [Gambliel 1984]
Storage in Salvia officinalis: lyophilization and rehydration in destilled water results in loss of about 10% of activity [Wheeler 1986]
Organic solvents in Salvia officinalis: diisopropyl ether (enzyme is active in hexane, hexadecane, diisopropyl ether, or distilled water, and gives rise to the same olefin distribution of 25% (+)-alpha-pinene, 25% (+)-camphene 43% (+)-limonene, 7% myrcene) [Wheeler 1986]; hexadecane (enzyme is active in hexane, hexadecane, diisopropyl ether, or distilled water, and gives rise to the same olefin distribution of 25% (+)-alpha-pinene, 25% (+)-camphene 43% (+)-limonene, 7% myrcene) [Wheeler 1986]; hexane (enzyme is active in hexane, hexadecane, diisopropyl ether, or distilled water, and gives rise to the same olefin distribution of 25% (+)-alpha-pinene, 25% (+)-camphene 43% (+)-limonene, 7% myrcene. Reactions run in hexane generate product at roughly one-third the rate of companion assays in which the lyophilized protein is rehydrated in distilled water) [Wheeler 1986]; enzyme is active in hexane, hexadecane, diisopropyl ether, or distilled water, and gives rise to the same olefin distribution of 25% (+)-alpha-pinene, 25% (+)-camphene 43% (+)-limonene, 7% myrcene [Wheeler 1986]
Natural substrates and products in Artemisia annua: geranyl diphosphate -> camphene + diphosphate (stereochemistry is not specified in the publication) [Ruan 2016]
Substrates and products in Artemisia annua: GC-MS analysis and identification of products from enzyme catalysis, overview. Enzyme AaTPS5 catalyzes the production of five monoterpenes, of which camphene is the major one which accounts for 52.12% of the total, and (-)-alpha-pinene (30.08%), (-)-beta-pinene (3.89%), tricyclene (2.68%), and beta-myrcene (1.23%) are the less abundant products [Ruan 2016]
Metals and ions in Artemisia annua: Mg2+ (required, Mg2+ is the preferred divalent cation) [Ruan 2016]; Mn2+ (low activity) [Ruan 2016]
KM in Artemisia annua: 0.01974 mM for geranyl diphosphate (pH 7.0, 30°C, recombinant enzyme) [Ruan 2016]
kcat in Artemisia annua: 1.49 s-1 for geranyl diphosphate (pH 7.0, 30°C, recombinant enzyme) [Ruan 2016]
kcat/KM in Artemisia annua: 75.5 mM-1 s-1 for geranyl diphosphate (pH 7.0, 30°C, recombinant enzyme) [Ruan 2016]
Function in Artemisia annua: evolution (the enzyme TPS5 belongs to the TPS superfamily, subclade TPS-b) [Ruan 2016]; analysis of monoterpenes and sesquiterpenes produced by Artemisia annua plants, overview [Ruan 2016]
Expression in Artemisia annua: up-regulated (AaTPS5 is upregulated after mechanical wounding and by treatment with 5 mM salicylic acid, 50 mM methyl jasmonate, or 100 mM gibberellin) [Ruan 2016]
Source tissue in Artemisia annua: inflorescence (low enzyme content) [Ruan 2016]; leaf (transcript of AaTPS5 is more abundant in young leaves compared to immature leaves, no enzyme in mature leaves) [Ruan 2016]; root (low to moderate enzyme content) [Ruan 2016]; stem (low enzyme content) [Ruan 2016]; trichome (glandular) [Ruan 2016]
Variants in Artemisia annua: the N-terminal signal peptide of AaTPS5 (57 amino acid residues) before RR motif is truncated and recombinantly expressed in Escherichia coli strain BL21(DE3) [Ruan 2016]
pH optimum in Artemisia annua: 7 (assay at) [Ruan 2016]
Temperature optimum in Artemisia annua: 35 °C [Ruan 2016]
Cloning in Artemisia annua: AaTPS5, sequence comparisons and phylogenetic analysis and tree, quantitative RT-PCR expression analysis, recombinant expression of His-tagged enzyme, lacking the N-terminal signal peptide, in Escherichia coli strain BL21(DE3) [Ruan 2016]
Purification in Artemisia annua: recombinant His-tagged enzyme without N-terminal signal peptide from Escherichia coli strain BL21(DE3) by nickel affinity chromatography [Ruan 2016]
Substrates and products in Lavandula angustifolia: geranyl diphosphate -> (+)-camphene + diphosphate (product: products are 39% (+)-limonene, 22% terpinolene, 16% (+)-camphene, 14% (+)-alpha-pinene, 8% beta-myrcene, 1% alpha-phellandrene. Product pattern changes markedly to 46% limonene, 9% terpinolene, 23% alpha-pinene, 5% beta-myrcene and 4% alpha-phellandrene, when Mn2+ is supplied instead of Mg2+) [Landmann 2007]; no substrate: farnesyl diphosphate, geranylgeranyl diphosphate [Landmann 2007]
Metals and ions in Lavandula angustifolia: Mg2+ (or Mn2+, required, Mg2+ is preferred over Mn2+. Optimum concentration 50 mM) [Landmann 2007]; Mn2+ (or Mg2+, required. Optimum concentration 0.2 mM, 68% of the efficiency with Mg2+) [Landmann 2007]
pH optimum in Lavandula angustifolia: 7 [Landmann 2007]
Temperature optimum in Lavandula angustifolia: 30 °C [Landmann 2007]

Enzyme: EC 4.2.3.116: (+)-camphene synthase.
Class: Lyases > Carbon-oxygen lyases > Acting on phosphates
Synonyms: cyclase I
MetaCyc pathways: monoterpene biosynthesis; oleoresin monoterpene volatiles biosynthesis
Protein in Salvia officinalis: studied in [Wagschal 1994, Croteau 1988, Pyun 1994, Wheeler 1986, Gambliel 1984]
Names used in Salvia officinalis: cyclase I [Croteau 1988, Gambliel 1984]
Protein in Artemisia annua: A0A068L7N8 [Ruan 2016]
Names used in Artemisia annua: AaTPS5 [Ruan 2016]; cf. EC 4.2.3.117 [Ruan 2016]
Protein in Lavandula angustifolia: Q2XSC6 [Landmann 2007]

References:
[Wagschal 1994] Wagschal, K.C.; Pyun H.J.; Coates, R.M.; Croteau, R. Monoterpene biosynthesis: Isotope effects associates with bicyclic olefin formation catalyzed by pinene synthases from sage (Salvia officinalis) (1994), Arch. Biochem. Biophys., 308, 477-487.
[Croteau 1988] Croteau, R.; Satterwhite, D.M.; Cane, D.E.; Chang, C.C. Biosynthesis of monoterpenes: Enantioselectivity in the enzymatic cyclization of (+)- and (-)-linalyl pyrophospahte to (+)- and (-) pinene and (+)- and (-)-camphene (1988), J. Biol. Chem., 263, 10063-10071.
[Pyun 1994] Pyun, H.J.; Wagschal, K.C.; Jung, D.; Coates, R.M.; Croteau, R. Stereochemistry of the proton elimination in the formation of (+)- and (-)-alpha-pinene by monoterpene cyclases from sage (Salvia officinalis) (1994), Arch. Biochem. Biophys., 308, 488-496.
[Landmann 2007] Landmann, C.; Fink, B.; Festner, M.; Dregus, M.; Engel, K.H.; Schwab, W. Cloning and functional characterization of three terpene synthases from lavender (Lavandula angustifolia) (2007), Arch. Biochem. Biophys., 465, 417-429.
[Wheeler 1986] Wheeler, C.J.; Croteau, R. Terpene cyclase catalysis in organic solvent/minimal water media: demonstration and optimization of (+)-alpha-pinene cyclase activity (1986), Arch. Biochem. Biophys., 248, 429-434.
[Gambliel 1984] Gambliel, H.; Croteau, R. Pinene cyclases I and II. Two enzymes from sage (Salvia officinalis) which catalyze stereospecific cyclizations of geranyl pyrophosphate to monoterpene olefins of opposite configuration (1984), J. Biol. Chem., 259, 740-748.
[Ruan 2016] Ruan, J.X.; Li, J.X.; Fang, X.; Wang, L.J.; Hu, W.L.; Chen, X.Y.; Yang, C.Q. Isolation and characterization of three new monoterpene synthases from Artemisia annua (2016), Front. Plant Sci., 7, 638 .